MNXR187131: reaction in the MetaNetX namespace

Reaction: a (5S,6S,7R,8R,10E,12R,13S)-3-(carboxymethyl)-3,5,6,7,13-pentahydroxy-8,12-dimethyltetradec-10-enoyl-[acp] (MNXM743940) = a (2Z,5S,6S,7R,8R,10E,12R,13S)-3-(carboxymethyl)-5,6,7,13-tetrahydroxy-8,12-dimethyltetradeca-2,10-dienoyl-[acp] (MNXM743941) + H2O (WATER)
Mass and charge balanced.
Compounds:
- a (5S,6S,7R,8R,10E,12R,13S)-3-(carboxymethyl)-3,5,6,7,13-pentahydroxy-8,12-dimethyltetradec-10-enoyl-[acp] (MNXM743940; metacycM:MupH-Product), C32H54N3O16PS*2, charge -2, SMILES [*]N[C@@H](COP(=O)([O-])OCC(C)(C)[C@@H](O)C(=O)NCCC(=O)NCCSC(=O)CC(O)(CC(=O)[O-])C[C@H](O)[C@H](O)[C@H](O)[C@H](C)C/C=C/[C@@H](C)[C@H](C)O)C([*])=O
- a (2Z,5S,6S,7R,8R,10E,12R,13S)-3-(carboxymethyl)-5,6,7,13-tetrahydroxy-8,12-dimethyltetradeca-2,10-dienoyl-[acp] (MNXM743941; metacycM:MupJ-Product), C32H52N3O15PS*2, charge -2, SMILES [*]N[C@@H](COP(=O)([O-])OCC(C)(C)[C@@H](O)C(=O)NCCC(=O)NCCSC(=O)/C=C(\CC(=O)[O-])C[C@H](O)[C@H](O)[C@H](O)[C@H](C)C/C=C/[C@@H](C)[C@H](C)O)C([*])=O
- H2O (WATER; mnx:WATER), H2O, charge 0, SMILES [H]O[H]
EC numbers: 4.2.1.ca

The same reaction in each source database:
- MetaCyc RXN-19851: a (5S,6S,7R,8R,10E,12R,13S)-3-(carboxymethyl)-3,5,6,7,13-pentahydroxy-8,12-dimethyltetradec-10-enoyl-[acp] => a (2Z,5S,6S,7R,8R,10E,12R,13S)-3-(carboxymethyl)-5,6,7,13-tetrahydroxy-8,12-dimethyltetradeca-2,10-dienoyl-[acp] + H2O
- ModelSEED rxn46876: MupH-Product = H2O + MupJ-Product
